Nicotine (part 3 of 6)
Homo sapiens, Comparative Toxicogenomics Database, MeSH D009538

- [nickel chloride co-treated with Nicotine] results in increased expression of IRF8 mRNA (PMID 37951547)
- Nicotine inhibits the reaction [Poly I-C results in increased expression of ISG15 mRNA] (PMID 31154625)
- [nickel chloride co-treated with Nicotine] results in increased expression of ISG20 mRNA (PMID 37951547)
- JAK2 results in increased susceptibility to Nicotine (PMID 20943775)
- Nicotine inhibits the reaction [Cisplatin results in increased expression of JUN mRNA] (PMID 11592233)
- [U 0126 results in decreased activity of [MAPK1 protein co-treated with MAPK3 protein]] inhibits the reaction [Nicotine results in increased expression of JUN protein] (PMID 17003101)
- alpha-cobratoxin inhibits the reaction [Nicotine results in decreased expression of KMT2C mRNA] (PMID 12588870)
- Mecamylamine inhibits the reaction [Nicotine results in decreased expression of KMT2C mRNA] (PMID 12588870)
- Tubocurarine inhibits the reaction [Nicotine results in decreased expression of KMT2C mRNA] (PMID 12588870)
- Nicotine results in increased phosphorylation of and results in increased activity of LCK protein (PMID 17709503)
- LCP1 gene SNP affects the susceptibility to Nicotine (PMID 18438686)
- alpha-cobratoxin inhibits the reaction [Nicotine results in decreased expression of LITAF mRNA] (PMID 12588870)
- Mecamylamine promotes the reaction [Nicotine results in decreased expression of LITAF mRNA] (PMID 12588870)
- Tubocurarine inhibits the reaction [Nicotine results in decreased expression of LITAF mRNA] (PMID 12588870)
- [Nicotine co-treated with Propylene Glycol co-treated with Glycerol co-treated with Flavoring Agents] results in increased expression of LTN1 mRNA (PMID 28065790)
- LYSMD3 gene SNP affects the susceptibility to Nicotine (PMID 18438686)
- 1,2-bis(2-aminophenoxy)ethane N,N,N',N'-tetraacetic acid acetoxymethyl ester inhibits the reaction [Nicotine results in increased phosphorylation of MAPK1 protein] (PMID 22119045)
- 2-(2-chloro-4-iodophenylamino)-N-cyclopropylmethoxy-3,4-difluoro-5-bromobenzamide inhibits the reaction [Nicotine results in increased phosphorylation of MAPK1 protein] (PMID 29486207)
- Acetylcysteine inhibits the reaction [Nicotine results in increased phosphorylation of MAPK1 protein] (PMID 34890707)
- alpha-cyano-(3,4-dihydroxy)-N-benzylcinnamide inhibits the reaction [Nicotine results in decreased activity of MAPK1 protein] (PMID 20106947)
- [Camptothecin co-treated with Nicotine] results in increased phosphorylation of MAPK1 protein (PMID 24095863)
- Curcumin inhibits the reaction [Nicotine results in increased phosphorylation of MAPK1 protein] (PMID 20727180)
- diphenyleneiodonium inhibits the reaction [Nicotine results in increased phosphorylation of MAPK1 protein] (PMID 34890707)
- Hexamethonium inhibits the reaction [Nicotine results in decreased phosphorylation of MAPK1 protein] (PMID 20106947)
- Hexamethonium inhibits the reaction [Nicotine results in increased phosphorylation of MAPK1 protein] (PMID 18448488)
- Lobeline inhibits the reaction [Nicotine results in decreased phosphorylation of MAPK1 protein] (PMID 20106947)
- [Nicotine co-treated with 4-(N-methyl-N-nitrosamino)-1-(3-pyridyl)-1-butanone] results in increased phosphorylation of MAPK1 protein (PMID 30259641)
- [Nicotine co-treated with Ethanol] results in increased phosphorylation of MAPK1 protein (PMID 24201001)
- Nicotine inhibits the reaction [Cisplatin results in increased activity of MAPK1 protein] (PMID 20106947)
- Nicotine inhibits the reaction [Fluorouracil results in increased phosphorylation of MAPK1 protein] (PMID 24095863)
- Nicotine inhibits the reaction [Paclitaxel results in increased activity of MAPK1 protein] (PMID 20106947)
- Nicotine results in decreased phosphorylation of and results in decreased activity of MAPK1 protein (PMID 20106947)
- Nicotine results in increased phosphorylation of and results in increased activity of MAPK1 protein (PMID 19903766)
- Propranolol inhibits the reaction [Nicotine results in decreased phosphorylation of MAPK1 protein] (PMID 20106947)
- Propranolol inhibits the reaction [Nicotine results in increased phosphorylation of and results in increased activity of MAPK1 protein] (PMID 19903766)
- Propranolol inhibits the reaction [Nicotine results in increased phosphorylation of MAPK1 protein] (PMID 18448488)
- Staurosporine inhibits the reaction [Nicotine results in increased phosphorylation of MAPK1 protein] (PMID 17003101)
- TP53 protein affects the reaction [Nicotine results in increased phosphorylation of MAPK1 protein] (PMID 20727180)
- Tubocurarine inhibits the reaction [Nicotine results in increased phosphorylation of MAPK1 protein] (PMID 22119045)
- U 0126 inhibits the reaction [Nicotine results in increased phosphorylation of MAPK1 protein] (PMID 17003101)
- [U 0126 results in decreased activity of [MAPK1 protein co-treated with MAPK3 protein]] inhibits the reaction [Nicotine results in increased expression of PTGS2] (PMID 17003101)
- [U 0126 results in decreased activity of [MAPK1 protein co-treated with MAPK3 protein]] which results in decreased susceptibility to Nicotine (PMID 17003101)
- Vecuronium Bromide inhibits the reaction [Nicotine results in increased phosphorylation of MAPK1 protein] (PMID 29486207)
- 1,2-bis(2-aminophenoxy)ethane N,N,N',N'-tetraacetic acid acetoxymethyl ester inhibits the reaction [Nicotine results in increased phosphorylation of MAPK3 protein] (PMID 22119045)
- 2-(2-chloro-4-iodophenylamino)-N-cyclopropylmethoxy-3,4-difluoro-5-bromobenzamide inhibits the reaction [Nicotine results in increased phosphorylation of MAPK3 protein] (PMID 29486207)
- Acetylcysteine inhibits the reaction [Nicotine results in increased phosphorylation of MAPK3 protein] (PMID 34890707)
- alpha-cyano-(3,4-dihydroxy)-N-benzylcinnamide inhibits the reaction [Nicotine results in decreased activity of MAPK3 protein] (PMID 20106947)
- [Camptothecin co-treated with Nicotine] results in increased phosphorylation of MAPK3 protein (PMID 24095863)
- Curcumin inhibits the reaction [Nicotine results in increased phosphorylation of MAPK3 protein] (PMID 20727180)
- diphenyleneiodonium inhibits the reaction [Nicotine results in increased phosphorylation of MAPK3 protein] (PMID 34890707)
- Hexamethonium inhibits the reaction [Nicotine results in decreased phosphorylation of MAPK3 protein] (PMID 20106947)
- Hexamethonium inhibits the reaction [Nicotine results in increased phosphorylation of MAPK3 protein] (PMID 18448488)
- Lobeline inhibits the reaction [Nicotine results in decreased phosphorylation of MAPK3 protein] (PMID 20106947)
- [Nicotine co-treated with 4-(N-methyl-N-nitrosamino)-1-(3-pyridyl)-1-butanone] results in increased phosphorylation of MAPK3 protein (PMID 30259641)
- Nicotine inhibits the reaction [Cisplatin results in increased activity of MAPK3 protein] (PMID 20106947)
- Nicotine inhibits the reaction [Fluorouracil results in increased phosphorylation of MAPK3 protein] (PMID 24095863)
- Nicotine inhibits the reaction [Paclitaxel results in increased activity of MAPK3 protein] (PMID 20106947)
- Nicotine results in decreased phosphorylation of and results in decreased activity of MAPK3 protein (PMID 20106947)
- Nicotine results in increased phosphorylation of and results in increased activity of MAPK3 protein (PMID 19903766)
- Propranolol inhibits the reaction [Nicotine results in decreased phosphorylation of MAPK3 protein] (PMID 20106947)
- Propranolol inhibits the reaction [Nicotine results in increased phosphorylation of and results in increased activity of MAPK3 protein] (PMID 19903766)
- Propranolol inhibits the reaction [Nicotine results in increased phosphorylation of MAPK3 protein] (PMID 18448488)
- Staurosporine inhibits the reaction [Nicotine results in increased phosphorylation of MAPK3 protein] (PMID 17003101)
- TP53 protein affects the reaction [Nicotine results in increased phosphorylation of MAPK3 protein] (PMID 20727180)
- Tubocurarine inhibits the reaction [Nicotine results in increased phosphorylation of MAPK3 protein] (PMID 22119045)
- U 0126 inhibits the reaction [Nicotine results in increased phosphorylation of MAPK3 protein] (PMID 17003101)
- Vecuronium Bromide inhibits the reaction [Nicotine results in increased phosphorylation of MAPK3 protein] (PMID 29486207)
- Curcumin inhibits the reaction [Nicotine results in increased phosphorylation of MAPK8 protein] (PMID 20727180)
- Nicotine inhibits the reaction [Cisplatin results in increased phosphorylation of and results in increased activity of MAPK8 protein] (PMID 11592233)
- TP53 protein affects the reaction [Nicotine results in increased phosphorylation of MAPK8 protein] (PMID 20727180)
- 2-(2-amino-3-methoxyphenyl)-4H-1-benzopyran-4-one inhibits the reaction [Nicotine results in increased phosphorylation of MCL1 protein] (PMID 19903766)
- [Nicotine results in increased phosphorylation of MCL1 protein] which results in increased expression of and results in increased stability of MCL1 protein (PMID 19903766)
- Propranolol inhibits the reaction [Nicotine results in increased phosphorylation of MCL1 protein] (PMID 19903766)
- [Nicotine results in decreased expression of RPS27A protein] which results in increased phosphorylation of MDM2 protein (PMID 30272249)
- [[Nicotine results in decreased expression of RPS27A protein] which results in increased phosphorylation of MDM2 protein] which results in increased ubiquitination of TP53 protein (PMID 30272249)
- lipopolysaccharide, E. coli O26-B6 promotes the reaction [Nicotine results in increased expression of MMP1 mRNA] (PMID 18986645)
- lipopolysaccharide, E. coli O26-B6 promotes the reaction [Nicotine results in increased expression of MMP1 protein] (PMID 18986645)
- Nicotine promotes the reaction [lipopolysaccharide, E. coli O26-B6 results in increased expression of MMP1 mRNA] (PMID 18986645)
- Nicotine promotes the reaction [lipopolysaccharide, E. coli O26-B6 results in increased expression of MMP1 protein] (PMID 18986645)
- Polymyxin B inhibits the reaction [lipopolysaccharide, E. coli O26-B6 promotes the reaction [Nicotine results in increased expression of MMP1 protein]] (PMID 18986645)
- Polymyxin B inhibits the reaction [Nicotine promotes the reaction [lipopolysaccharide, E. coli O26-B6 results in increased expression of MMP1 protein]] (PMID 18986645)
- Tubocurarine inhibits the reaction [lipopolysaccharide, E. coli O26-B6 promotes the reaction [Nicotine results in increased expression of MMP1 protein]] (PMID 18986645)
- Tubocurarine inhibits the reaction [Nicotine promotes the reaction [lipopolysaccharide, E. coli O26-B6 results in increased expression of MMP1 protein]] (PMID 18986645)
- Tubocurarine inhibits the reaction [Nicotine results in increased expression of MMP1 mRNA] (PMID 17151781)
- Tubocurarine inhibits the reaction [Nicotine results in increased expression of MMP1 protein] (PMID 18986645)
- NLRP3 protein affects the reaction [Nicotine results in increased expression of MMP13 mRNA] (PMID 39098741)
- lipopolysaccharide, E. coli O26-B6 promotes the reaction [Nicotine results in increased expression of MMP2 mRNA] (PMID 18986645)
- Nicotine promotes the reaction [lipopolysaccharide, E. coli O26-B6 results in increased expression of MMP2 mRNA] (PMID 18986645)
- lipopolysaccharide, E. coli O26-B6 promotes the reaction [Nicotine results in increased expression of MMP3 mRNA] (PMID 18986645)
- Nicotine promotes the reaction [lipopolysaccharide, E. coli O26-B6 results in increased expression of MMP3 mRNA] (PMID 18986645)
- NLRP3 protein affects the reaction [Nicotine results in increased expression of MMP3 mRNA] (PMID 39098741)
- MK-886 inhibits the reaction [Nicotine results in increased expression of MMP7 mRNA] (PMID 20061081)
- MMP7 promoter SNP affects the reaction [Nicotine results in increased expression of MMP7 mRNA] (PMID 25847246, 25847246)
- MMP7 promoter SNP affects the susceptibility to Nicotine (PMID 25847246)
- MK-886 inhibits the reaction [Nicotine results in increased expression of MMP9 mRNA] (PMID 20061081)
- dorsomorphin inhibits the reaction [Nicotine promotes the reaction [Dextran Sulfate results in decreased phosphorylation of MTOR protein]] (PMID 31926917)
- Nicotine promotes the reaction [Dextran Sulfate results in decreased phosphorylation of MTOR protein] (PMID 31926917)
- [nickel chloride co-treated with Nicotine] results in increased expression of MX1 mRNA (PMID 37951547)
- [Nicotine co-treated with 4-(N-methyl-N-nitrosamino)-1-(3-pyridyl)-1-butanone] results in increased expression of NANOG protein (PMID 30259641)
- SNAI1 mutant form inhibits the reaction [Nicotine results in increased expression of NANOG mRNA] (PMID 23219715)
- [nickel chloride co-treated with Nicotine] results in increased expression of NCAM1 mRNA (PMID 37951547)
- 2-methyl-2H-pyrazole-3-carboxylic acid (2-methyl-4-o-tolylazophenyl)amide inhibits the reaction [Nicotine results in increased expression of NCF1 protein] (PMID 34171359)
- Vitamin K 3 inhibits the reaction [Nicotine results in increased activity of NFKB1 protein] (PMID 16598845)
- [Aerosols co-treated with Nicotine] results in increased expression of NFKB2 mRNA (PMID 33469865)
- alpha-cyano-(3,4-dihydroxy)-N-benzylcinnamide inhibits the reaction [Nicotine inhibits the reaction [Lipopolysaccharides results in increased phosphorylation of NFKBIA protein]] (PMID 20943775)
- Nicotine inhibits the reaction [Lipopolysaccharides results in increased phosphorylation of NFKBIA protein] (PMID 20943775)
- NSC 74859 inhibits the reaction [Nicotine inhibits the reaction [Lipopolysaccharides results in increased phosphorylation of NFKBIA protein]] (PMID 20943775)
- Nicotine results in increased expression of and results in increased secretion of NGF protein (PMID 30076938)
- alpha-cobratoxin inhibits the reaction [Nicotine results in increased expression of NIN mRNA] (PMID 16949557)
- Tubocurarine inhibits the reaction [Nicotine results in increased expression of NIN mRNA] (PMID 16949557)
- Bungarotoxins inhibits the reaction [Nicotine results in increased expression of NLRP3 mRNA] (PMID 39098741)
- Nicotine promotes the reaction [NOS2 protein results in increased abundance of Nitric Oxide] (PMID 16927020)
- Vecuronium Bromide inhibits the reaction [Nicotine results in decreased expression of NR1H2 mRNA] (PMID 30036686)
- Vecuronium Bromide inhibits the reaction [Nicotine results in decreased expression of NR1H2 protein] (PMID 30036686)
- Vecuronium Bromide inhibits the reaction [Nicotine results in decreased expression of NR1H3 mRNA] (PMID 30036686)
- Vecuronium Bromide inhibits the reaction [Nicotine results in decreased expression of NR1H3 protein] (PMID 30036686)
- trichostatin A inhibits the reaction [Nicotine results in decreased expression of NR5A1 mRNA] (PMID 24709674)
- methyllycaconitine inhibits the reaction [Nicotine results in increased expression of NTRK2 protein] (PMID 16790237)
- Nicotine inhibits the reaction [Poly I-C results in increased expression of OAS1 mRNA] (PMID 31154625)
- OGG1 gene SNP affects the susceptibility to [Pesticides co-treated with Nicotine] (PMID 29747151)
- [Nicotine co-treated with Propylene Glycol co-treated with Glycerol co-treated with Flavoring Agents] results in increased expression of OR4D6 mRNA (PMID 28065790)
- Nicotine inhibits the reaction [Aflatoxin B1 results in increased expression of PARP1 protein modified form] (PMID 22743290)
- Nicotine inhibits the reaction [Camptothecin results in increased cleavage of PARP1 protein] (PMID 24095863)
- Nicotine inhibits the reaction [Etoposide results in increased cleavage of PARP1 protein] (PMID 20457658)
- Nicotine inhibits the reaction [Fluorouracil results in increased cleavage of PARP1 protein] (PMID 24095863)
- 6,7-dimethoxy-2-phenylquinoxaline inhibits the reaction [Nicotine results in increased expression of PDGFB mRNA] (PMID 16149045)
- 6,7-dimethoxy-2-phenylquinoxaline inhibits the reaction [Nicotine results in increased secretion of PDGFB protein] (PMID 16149045)
- 6,7-dimethoxy-2-phenylquinoxaline inhibits the reaction [Nicotine results in increased expression of PDGFRB protein] (PMID 16149045)
- PHLPP gene SNP affects the susceptibility to Nicotine (PMID 18438686)
- [Nicotine co-treated with Propylene Glycol co-treated with Glycerol co-treated with Flavoring Agents] results in increased expression of PKLR mRNA (PMID 28065790)
- [Nicotine co-treated with lipopolysaccharide, E. coli O26-B6] affects the expression of PLAT mRNA (PMID 18986645)
- MK-886 inhibits the reaction [Nicotine results in increased expression of PLAU mRNA] (PMID 20061081)
- 2-(2-amino-3-methoxyphenyl)-4H-1-benzopyran-4-one inhibits the reaction [Nicotine results in increased expression of PLAUR mRNA] (PMID 22261521)
- Acetylcysteine inhibits the reaction [Nicotine results in increased expression of PLAUR mRNA] (PMID 22261521)
- MK-886 inhibits the reaction [Nicotine results in increased expression of PLAUR mRNA] (PMID 20061081)
- pyrazolanthrone inhibits the reaction [Nicotine results in increased expression of PLAUR mRNA] (PMID 22261521)
- PLEKHG1 gene SNP affects the susceptibility to Nicotine (PMID 18438686)
- PON1 gene SNP affects the susceptibility to [Pesticides co-treated with Nicotine] (PMID 29747151)
- SNAI1 mutant form inhibits the reaction [Nicotine results in increased expression of POU5F1 mRNA] (PMID 23219715)
- [4-(5-(4-chlorophenyl)-3-(trifluoromethyl)-1H-pyrazol-1-yl)benzenesulfonamide results in decreased activity of PTGS2 protein] inhibits the reaction [Nicotine results in increased abundance of Dinoprostone] (PMID 18805435)
- Curcumin inhibits the reaction [Nicotine results in increased expression of PTGS2 protein] (PMID 20727180)
- lipopolysaccharide, E. coli O26-B6 promotes the reaction [Nicotine results in increased expression of PTGS2 mRNA] (PMID 18986645)
- [Lipopolysaccharides co-treated with Nicotine] results in increased expression of PTGS2 mRNA (PMID 23199342)
- [Lipopolysaccharides co-treated with Nicotine] results in increased expression of PTGS2 protein (PMID 23199342)
- Nicotine promotes the reaction [lipopolysaccharide, E. coli O26-B6 results in increased expression of PTGS2 mRNA] (PMID 18986645)
- Propranolol inhibits the reaction [Nicotine results in increased activity of PTGS2 protein] (PMID 18805435)
- Resveratrol inhibits the reaction [[Lipopolysaccharides co-treated with Nicotine] results in increased expression of PTGS2 protein] (PMID 23199342)
- SIRT1 protein inhibits the reaction [[Lipopolysaccharides co-treated with Nicotine] results in increased expression of PTGS2 mRNA] (PMID 23199342)
- SIRT1 protein inhibits the reaction [[Lipopolysaccharides co-treated with Nicotine] results in increased expression of PTGS2 protein] (PMID 23199342)
- Staurosporine inhibits the reaction [Nicotine results in increased expression of PTGS2] (PMID 17003101)
- [Nicotine co-treated with 4-(N-methyl-N-nitrosamino)-1-(3-pyridyl)-1-butanone] results in increased expression of PTK2 protein (PMID 30259641)
- alpha-cobratoxin inhibits the reaction [Nicotine results in decreased expression of PTPRA mRNA] (PMID 12588870)
- Mecamylamine inhibits the reaction [Nicotine results in decreased expression of PTPRA mRNA] (PMID 12588870)
- Tubocurarine inhibits the reaction [Nicotine results in decreased expression of PTPRA mRNA] (PMID 12588870)
- Aconitine analog inhibits the reaction [Nicotine promotes the reaction [RB1 protein binds to RAF1 protein]] (PMID 16862215)
- Bungarotoxins inhibits the reaction [Nicotine promotes the reaction [RB1 protein binds to RAF1 protein]] (PMID 16862215)
- Nicotine promotes the reaction [RB1 protein binds to RAF1 protein] (PMID 16862215)
- SRC protein affects the reaction [Nicotine promotes the reaction [RB1 protein binds to RAF1 protein]] (PMID 16862215)
- 4-(5-(4-chlorophenyl)-3-(trifluoromethyl)-1H-pyrazol-1-yl)benzenesulfonamide inhibits the reaction [Nicotine results in increased phosphorylation of RB1 protein] (PMID 18805435)
- MK-886 inhibits the reaction [Nicotine results in increased expression of RB1 protein modified form] (PMID 20061081)
- alpha-cobratoxin inhibits the reaction [Nicotine results in decreased expression of RBBP6 mRNA] (PMID 12588870)
- Mecamylamine inhibits the reaction [Nicotine results in decreased expression of RBBP6 mRNA] (PMID 12588870)
- Tubocurarine inhibits the reaction [Nicotine results in decreased expression of RBBP6 mRNA] (PMID 12588870)
- Acetylcysteine inhibits the reaction [Nicotine results in increased expression of RELA protein] (PMID 34171359)
- Acetylcysteine inhibits the reaction [Nicotine results in increased phosphorylation of RELA protein] (PMID 34890707)
- [alpha-cyano-(3,4-dihydroxy)-N-benzylcinnamide co-treated with U 0126] inhibits the reaction [Nicotine promotes the reaction [RELA protein binds to STAT3 protein modified form]] (PMID 18448488)
- alpha-cyano-(3,4-dihydroxy)-N-benzylcinnamide inhibits the reaction [Nicotine promotes the reaction [RELA protein binds to STAT3 protein modified form]] (PMID 18448488)
- Nicotine affects the localization of and results in increased activity of RELA protein (PMID 16254210)
- Nicotine promotes the reaction [RELA protein binds to STAT3 protein modified form] (PMID 18448488)
- U 0126 inhibits the reaction [Nicotine promotes the reaction [RELA protein binds to STAT3 protein modified form]] (PMID 18448488)
- Nicotine inhibits the reaction [Poly I-C results in increased expression of RIGI mRNA] (PMID 31154625)
- dorsomorphin inhibits the reaction [Nicotine promotes the reaction [Dextran Sulfate results in decreased phosphorylation of RPS6KB1 protein]] (PMID 31926917)
- [Nicotine co-treated with 4-(N-methyl-N-nitrosamino)-1-(3-pyridyl)-1-butanone] results in increased phosphorylation of RPS6KB1 protein (PMID 30259641)
- Nicotine promotes the reaction [Dextran Sulfate results in decreased phosphorylation of RPS6KB1 protein] (PMID 31926917)
- RPTOR gene SNP affects the susceptibility to Nicotine (PMID 18438686)
- [nickel chloride co-treated with Nicotine] results in increased expression of RSAD2 mRNA (PMID 37951547)
- GW 3965 inhibits the reaction [Nicotine results in decreased expression of SCARB1 mRNA] (PMID 30036686)
- GW 3965 inhibits the reaction [Nicotine results in decreased expression of SCARB1 protein] (PMID 30036686)
- Vecuronium Bromide inhibits the reaction [Nicotine results in decreased expression of SCARB1 mRNA] (PMID 30036686)
- Vecuronium Bromide inhibits the reaction [Nicotine results in decreased expression of SCARB1 protein] (PMID 30036686)
- [Lipopolysaccharides co-treated with Nicotine] results in increased expression of SIRT1 mRNA (PMID 23199342)
- [Lipopolysaccharides co-treated with Nicotine] results in increased expression of SIRT1 protein (PMID 23199342)
- SIRT1 protein inhibits the reaction [[Lipopolysaccharides co-treated with Nicotine] results in increased expression of TNF mRNA] (PMID 23199342)
- SIRT1 protein inhibits the reaction [[Lipopolysaccharides co-treated with Nicotine] results in increased secretion of TNF protein] (PMID 23199342)
- 2-dimethylamino-4,5,6,7-tetrabromo-1H-benzimidazole inhibits the reaction [Nicotine results in decreased expression of SLBP protein] (PMID 35929799)
- Bungarotoxins inhibits the reaction [Nicotine results in decreased expression of SLBP protein] (PMID 35929799)
- Roscovitine inhibits the reaction [Nicotine results in decreased expression of SLBP protein] (PMID 35929799)
- Nicotine inhibits the reaction [SLC22A1 protein results in increased import of Tetraethylammonium] (PMID 27450509)
- Nicotine inhibits the reaction [SLC22A2 protein results in increased uptake of Tetraethylammonium] (PMID 23770354)
- SLC22A2 gene SNP affects the susceptibility to Nicotine (PMID 25143296)
- Nicotine inhibits the reaction [SLC47A1 protein results in increased uptake of 1-Methyl-4-phenylpyridinium] (PMID 22419765)
- Nicotine inhibits the reaction [SLC47A2 protein results in increased uptake of 1-Methyl-4-phenylpyridinium] (PMID 22419765)
- SNAI1 results in increased susceptibility to Nicotine (PMID 23219715)
- [Nicotine co-treated with Propylene Glycol co-treated with Glycerol] results in increased expression of SNAR-F mRNA (PMID 28065790)
- [Nicotine co-treated with Propylene Glycol co-treated with Glycerol] results in increased expression of SNAR-G2 mRNA (PMID 28065790)
- [Nicotine co-treated with Propylene Glycol co-treated with Glycerol] results in increased expression of SNAR-H mRNA (PMID 28065790)
- [Nicotine co-treated with Propylene Glycol co-treated with Glycerol co-treated with Flavoring Agents] results in increased expression of SNORD8 mRNA (PMID 28065790)
- SOD2 gene SNP affects the susceptibility to [Pesticides co-treated with Nicotine] (PMID 29747151)
- alpha-cobratoxin inhibits the reaction [Nicotine results in increased expression of SOS1 mRNA] (PMID 16949557)
- Mecamylamine inhibits the reaction [Nicotine results in increased expression of SOS1 mRNA] (PMID 16949557)
- Tubocurarine inhibits the reaction [Nicotine results in increased expression of SOS1 mRNA] (PMID 16949557)
- Tubocurarine inhibits the reaction [Nicotine results in increased expression of SPP1 protein] (PMID 11425648)
- dorsomorphin inhibits the reaction [Nicotine promotes the reaction [Dextran Sulfate results in decreased expression of SQSTM1 protein]] (PMID 31926917)
- Nicotine promotes the reaction [Dextran Sulfate results in decreased expression of SQSTM1 protein] (PMID 31926917)
- Nicotine results in increased phosphorylation of and results in increased activity of SRC protein (PMID 16862215)
- RTKI cpd inhibits the reaction [Nicotine results in increased phosphorylation of SRC protein] (PMID 14569062)
- trichostatin A inhibits the reaction [Nicotine results in decreased expression of STAR mRNA] (PMID 24709674)
- Nicotine inhibits the reaction [Poly I-C results in increased expression of STAT1 mRNA] (PMID 31154625)
- Hexamethonium inhibits the reaction [Nicotine results in increased phosphorylation of STAT3 protein] (PMID 18448488, 20106947)
- Lobeline inhibits the reaction [Nicotine results in increased phosphorylation of STAT3 protein] (PMID 20106947)
- [Nicotine co-treated with Lipopolysaccharides] results in increased phosphorylation of STAT3 protein (PMID 21606497)
- Nicotine inhibits the reaction [Cisplatin results in decreased activity of STAT3 protein] (PMID 20106947)
- Nicotine inhibits the reaction [Paclitaxel results in decreased activity of STAT3 protein] (PMID 20106947)
- Nicotine promotes the reaction [STAT3 protein binds to ZFP36 promoter] (PMID 21606497)
- Nicotine results in increased phosphorylation of and results in increased activity of STAT3 protein (PMID 20106947)
- Propranolol inhibits the reaction [Nicotine results in increased phosphorylation of STAT3 protein] (PMID 18448488, 20106947)
- STAT3 results in increased susceptibility to Nicotine (PMID 20943775)
- Staurosporine inhibits the reaction [Nicotine results in increased phosphorylation of STAT3 protein] (PMID 18448488)
- U 0126 inhibits the reaction [Nicotine results in increased activity of STAT3 protein] (PMID 18448488)
- U 0126 inhibits the reaction [Nicotine results in increased phosphorylation of STAT3 protein] (PMID 18448488)
- Tubocurarine inhibits the reaction [Nicotine results in decreased expression of STIP1 mRNA] (PMID 16949557)
- [Nicotine co-treated with Glycerol co-treated with Propylene Glycol] results in increased secretion of TF protein (PMID 36372912)
- MK-886 inhibits the reaction [Nicotine results in increased expression of TFDP1 protein] (PMID 20061081)
- alpha-cobratoxin inhibits the reaction [Nicotine results in decreased expression of TFPI2 mRNA] (PMID 12588870)
- Mecamylamine inhibits the reaction [Nicotine results in decreased expression of TFPI2 mRNA] (PMID 12588870)
- [Nicotine co-treated with Propylene Glycol co-treated with Glycerol] results in increased expression of TFRC mRNA (PMID 28065790)
